RAD21 (RAD21 homolog (S. pombe))
Signalling relations curated in SPIKE. Organism: Homo sapiens.

Member of: Cohesin (myotic) (complex); Cohesin (complex); Cohesin Complex (complex)
Upstream: ESCO1 activates (+) RAD21 by acetylation [Choi 2010, PMID 20331966]
Upstream: PLK1 activates (+) RAD21 by phosphorylation [Onn 2008, PMID 18616427]
Upstream: ATM regulates (effect not stated) RAD21 by phosphorylation. Shelly
Upstream: ATR regulates (effect not stated) RAD21 by phosphorylation. QIN [Mu 2007, PMID 17478428]
Interacts with: AIRE (IP) [PMID 20085707]; STAG2 (Y2H) [PMID 17145710]; SMC2 (Y2H) [PMID 17145710]; SMC1A (Y2H) [PMID 17145710]; CTCF (IP) [PMID 18219272]; WAPL (Y2H) [PMID 17112726, 17145710]; BCL2L11 (IP) [PMID 15855230]; PDS5A (IP) [PMID 15855230]; DISC1 (Y2H) [PMID 17043677, 17145710]; STAG1 (Y2H) [PMID 17145710]; SMC3 (Y2H) [PMID 17145710]; PDS5B (IP) [PMID 15855230]